Cholesterol synthesis disorders
Homo sapiens pathway, WikiPathways WP5193
Classified as: porokeratosis; CHILD syndrome; Smith-Lemli-Opitz syndrome; cataract 44; disease; mevalonic aciduria; alopecia-mental retardation syndrome 4; Greenberg dysplasia; hypotrichosis 14; altered cholesterol biosynthetic pathway; desmosterolosis pathway; X-linked chondrodysplasia punctata 2; cholesterol transport pathway; cholesterol metabolic pathway; cholesterol biosynthetic pathway; Antley-Bixler syndrome

Cholesterol is synthesized via a cascade of enzymatic reactions known as the mevalonate pathway. This series of reactions is primarily regulated by a rate-limiting step involving the conversion of hydroxyl-methyl glutaryl-coenzyme A (HMG-CoA) into mevalonate. In this pathway multiple diseases and disorders involving the cholesterol synthesis are included and its role depicted in the pathway.

How the pathway is wired (the order is not curated; it follows the arrows of the diagram):
1. [beta oxidation] leads to Acetyl-CoA
2. Acetyl-CoA is converted to HMG-CoA (catalysed by HMGCS1; Rhea 10188; PMID 24315375)
3. HMG-CoA is converted to Mevalonic acid (catalysed by HMGCR; Rhea 14833; PMID 15152097)
4. Mevalonic acid is converted to (R)-Mevalonic acid 5-phosphate (catalysed by MVK; linked disease: MEVA; Rhea 17065; PMID 9325256)
5. (R)-Mevalonic acid 5-phosphate is converted to (r)-mevalonic acid-5-pyrophosphate (catalysed by PMVK; linked disease: POROK1; Rhea 16341; PMID 8663599, 17902708, 16519518, 9392419)
6. (r)-mevalonic acid-5-pyrophosphate is converted to isopentenyl pyrophosphate (catalysed by MVD; linked disease: POROK7; Rhea 23732; PMID 8626466)
7. isopentenyl pyrophosphate <=> Dimethylallyl pyrophosphate (catalysed by IDI1; Rhea 23284; PMID 9418296)
8. Dimethylallyl pyrophosphate + isopentenyl pyrophosphate is converted to Geranyl-PP (catalysed by FDPS; linked disease: POROK9; Rhea 22408; PMID 16698791)
9. Geranyl-PP + isopentenyl pyrophosphate is converted to Farnesyl pyrophosphate (catalysed by FDPS; linked disease: POROK9; Rhea 23300; PMID 18725204)
10. Farnesyl pyrophosphate is converted to squalene (catalysed by FDFT1; linked disease: SQSD; Rhea 32295; PMID 10896663, 12137537, 11111077)
11. squalene is converted to (S)-2,3-epoxysqualene (catalysed by SQLE; Rhea 25282; PMID 15761033, 10666321, 15013417)
12. (S)-2,3-epoxysqualene is converted to lanosterol (catalysed by LSS; linked disease: CTRCT44, APMR4, HYPT14; Rhea 14621; PMID 5257956)
13. lanosterol is converted to Lathosterol + CK (catalysed by CYP51A1, HSD3B2, EBP; linked disease: ABS, CYP51 deficiency, CHILD, CDPX2; dashed line; Rhea 14621; PMID 5257956)
14. lanosterol is converted to Zymosterol (catalysed by LBR, MSMO1; linked disease: MSMO1, HEM; dashed line)
15. Lathosterol is converted to 7-Dehydrocholesterol (catalysed by SC5D; linked disease: lathosterolosis; Rhea 23984; PMID 14189869)
16. 7-Dehydrocholesterol is converted to cholesterol (catalysed by DHCR7; linked disease: SLOS; Rhea 23984; PMID 10329655)
17. Zymosterol is converted to Desmosterol
18. Desmosterol is converted to cholesterol (catalysed by DHCR24; linked disease: desmosterolosis; Rhea 36391; PMID 12162789, 11519011, 22178193)
19. [Cholesterol biosynthesis pathway] leads to lanosterol

Members (18): SQLE, DHCR7, MSMO1, LBR, FDFT1, EBP, HMGCS1, MVD, PMVK, DHCR24, FDPS, IDI1, SC5D, HSD3B2, CYP51A1, HMGCR, LSS, MVK

Compounds: (r)-mevalonic acid-5-pyrophosphate (Wikidata Q33061105), Dimethylallyl pyrophosphate (CHEBI:16057), Farnesyl pyrophosphate (HMDB00961), squalene (Wikidata Q407560), Desmosterol (CHEBI:17737), Lathosterol (CHEBI:17168), (S)-2,3-epoxysqualene (CHEBI:15441), Mevalonic acid (HMDB00227), Zymosterol (CHEBI:18252), lanosterol (CHEBI:16521), 7-Dehydrocholesterol (HMDB00032), (R)-Mevalonic acid 5-phosphate (CHEBI:17436), isopentenyl pyrophosphate (CHEBI:128769), cholesterol (CHEBI:16113), Geranyl-PP (HMDB01285), Acetyl-CoA (HMDB01206), HMG-CoA (CHEBI:15467)

Linked pathways: Cholesterol biosynthesis pathway; beta oxidation
Diagram labels: Legend; Disease; Metabolite; GeneProduct; Disease association
References:
- Rardin MJ et al. (2013) SIRT5 regulates the mitochondrial lysine succinylome and metabolic networks. Cell Metab. PMID 24315375
- DEMPSEY ME et al. (1964) THE INTERMEDIARY ROLE OF DELTA-5,7-CHOLESTADIEN-3-BETA-OL IN CHOLESTEROL BIOSYNTHESIS. J Biol Chem. PMID 14189869
- Hinson DD et al. (1997) Post-translational regulation of mevalonate kinase by intermediates of the cholesterol and nonsterol isoprene biosynthetic pathways. J Lipid Res. PMID 9392419
- Blagg BS et al. (2002) Recombinant squalene synthase. A mechanism for the rearrangement of presqualene diphosphate to squalene. J Am Chem Soc. PMID 12137537
- Herdendorf TJ et al. (2007) Functional evaluation of conserved basic residues in human phosphomevalonate kinase. Biochemistry. PMID 17902708
- Kuzuguchi T et al. (1999) Human geranylgeranyl diphosphate synthase. cDNA cloning and expression. J Biol Chem. PMID 10026212
- Laden BP et al. (2000) Cloning, heterologous expression, and enzymological characterization of human squalene monooxygenase. Arch Biochem Biophys. PMID 10666321
- Bae SH et al. (1999) Cholesterol biosynthesis from lanosterol. Molecular cloning, tissue distribution, expression, chromosomal localization, and regulation of rat 7-dehydrocholesterol reductase, a Smith-Lemli-Opitz syndrome-related protein. J Biol Chem. PMID 10329655
- Fernández C et al. (2002) Inhibition of cholesterol biosynthesis by Delta22-unsaturated phytosterols via competitive inhibition of sterol Delta24-reductase in mammalian cells. Biochem J. PMID 12162789
- Pandit J et al. (2000) Crystal structure of human squalene synthase. A key enzyme in cholesterol biosynthesis. J Biol Chem. PMID 10896663
- Chambliss KL et al. (1996) Molecular cloning of human phosphomevalonate kinase and identification of a consensus peroxisomal targeting sequence. J Biol Chem. PMID 8663599
- Sillero MA et al. (2009) Synthesis of ATP derivatives of compounds of the mevalonate pathway (isopentenyl di- and triphosphate; geranyl di- and triphosphate, farnesyl di- and triphosphate, and dimethylallyl diphosphate) catalyzed by T4 RNA ligase, T4 DNA ligase and other ligases Potential relationship with the effect of bisphosphonates on osteoclasts. Biochem Pharmacol. PMID 19414000
- Hedl M et al. (2004) Inhibition of the class II HMG-CoA reductase of Pseudomonas mevalonii. Protein Sci. PMID 15152097
- Zerenturk EJ et al. (2012) The endogenous regulator 24(S),25-epoxycholesterol inhibits cholesterol synthesis at DHCR24 (Seladin-1). Biochim Biophys Acta. PMID 22178193
- Herdendorf TJ et al. (2006) Phosphomevalonate kinase: functional investigation of the recombinant human enzyme. Biochemistry. PMID 16519518
- Potter D et al. (1997) Identification of catalytic residues in human mevalonate kinase. J Biol Chem. PMID 9325256
- Yamamoto S et al. . PMID 5257956
- Liu Y et al. (2005) Cytochrome P450 17alpha hydroxylase/17,20 lyase (CYP17) function in cholesterol biosynthesis: identification of squalene monooxygenase (epoxidase) activity associated with CYP17 in Leydig cells. Mol Endocrinol. PMID 15761033
- Tansey TR et al. (2000) Structure and regulation of mammalian squalene synthase. Biochim Biophys Acta. PMID 11111077
- Toth MJ et al. (1996) Molecular cloning and expression of the cDNAs encoding human and yeast mevalonate pyrophosphate decarboxylase. J Biol Chem. PMID 8626466
- Kavanagh KL et al. (2006) The crystal structure of human geranylgeranyl pyrophosphate synthase reveals a novel hexameric arrangement and inhibitory product binding. J Biol Chem. PMID 16698791
- Waterham HR et al. (2001) Mutations in the 3beta-hydroxysterol Delta24-reductase gene cause desmosterolosis, an autosomal recessive disorder of cholesterol biosynthesis. Am J Hum Genet. PMID 11519011
- Ramos-Valdivia AC et al. (1997) Isopentenyl diphosphate isomerase: a core enzyme in isoprenoid biosynthesis. A review of its biochemistry and function. Nat Prod Rep. PMID 9418296
- Ambo T et al. (2008) Cloning and functional analysis of novel short-chain cis-prenyltransferases. Biochem Biophys Res Commun. PMID 18725204
- Lee HK et al. (2004) Photoaffinity labeling identifies the substrate-binding site of mammalian squalene epoxidase. Biochem Biophys Res Commun. PMID 15013417